Organism: Plasmodium falciparum (isolate 3D7)

Sub-pathway: GMP from 3',5'-cyclic GMP
Step 1 of 1: cGMP-specific 3',5'-cyclic phosphodiesterase alpha, gene PDEalpha, UniProt Q8I5V4, EC 3.1.4.35
  3',5'-cyclic GMP + H2O = GMP + H(+) [RHEA:16957] PMID:16038615, PMID:18590734
  Cofactors: Zn(2+), Mg(2+)
  Regulation: Not inhibited by cAMP (PubMed:18590734). Inhibited by zaprinast (PubMed:16038615, PubMed:18590734).
  Location: Membrane; Multi-pass membrane protein
  Evidence for the pathway: experimental (PMID:16038615, PMID:18590734)
Step 1 of 1: Dual 3',5'-cyclic-AMP and -GMP phosphodiesterase beta, gene PDEbeta, UniProt Q8I6Z7, EC 3.1.4.35, 3.1.4.53
  3',5'-cyclic GMP + H2O = GMP + H(+) [RHEA:16957] PMID:30794532
  3',5'-cyclic AMP + H2O = AMP + H(+) [RHEA:25277] PMID:30794532
  Cofactors: a divalent metal cation
  Location: Cell membrane; Multi-pass membrane protein. Endoplasmic reticulum membrane; Multi-pass membrane protein
  Function: Plays a role in signal transduction by regulating the intracellular concentration of cyclic nucleotides cAMP and cGMP (PubMed:30794532). Catalyzes the hydrolysis of both cAMP and cGMP to 5'-AMP and 5'-GMP, respectively (PubMed:30794532). By regulating cAMP levels during the asexual blood stage and, thus PKA activation, required for merozoite invasion of erythrocytes and for the parasite development immediately following invasion (PubMed:30794532).
  Evidence for the pathway: experimental (PMID:30794532)
Step 1 of 1: cGMP-specific 3',5'-cyclic phosphodiesterase delta, gene PDEdelta, UniProt Q8IKD3, EC 3.1.4.35
  3',5'-cyclic GMP + H2O = GMP + H(+) [RHEA:16957] PMID:18452584
  Cofactors: a divalent metal cation
  Location: Membrane; Multi-pass membrane protein
  Function: Specifically hydrolyzes the second messenger cGMP, which is a key regulator of many important physiological processes (PubMed:18452584). Probably by regulating cGMP levels, required for activation of gametogenesis (PubMed:18452584).
  Evidence for the pathway: experimental (PMID:18452584)

Pathway: 3',5'-cyclic GMP degradation (purine metabolism) in Plasmodium falciparum (isolate 3D7).
